Organism: Escherichia coli O45:K1 (strain S88 / ExPEC)

Sub-pathway: GMP from XMP (L-Gln route)
Step 1 of 1: GMP synthase [glutamine-hydrolyzing], gene guaA (ECS88_2679), UniProt B7MHY8, EC 6.3.5.2
  XMP + L-glutamine + ATP + H2O = GMP + L-glutamate + AMP + diphosphate + 2 H(+) [RHEA:11680]
  Function: Catalyzes the synthesis of GMP from XMP.
  Evidence for the pathway: by sequence model

Pathway: GMP biosynthesis (purine metabolism) in Escherichia coli O45:K1 (strain S88 / ExPEC).
